DGK4, diacylglycerol kinase 4 (Arabidopsis thaliana)
====================================================

Lipid-related gene in the LIPID MAPS Proteome Database (LMP010131). Gene ID 835876. UniProt Q1PDI2.

Synonyms: ATDGK4; DGK4; diacylglycerol kinase 4; MRI1.5; MRI1_5
Alternate names: diacylglycerol kinase 4
EC Number: 2.7.1.107
Catalytic Activity: ATP + 1,2-diacyl-sn-glycerol = ADP + 1,2- diacyl-sn-glycerol 3-phosphate.
Function: Phosphorylates the second messenger diacylglycerol (DAG) to generate phosphatidic acid (PA), another important signaling molecule. PA is required for plant development and responses to abiotic stress and pathogen attack. May be involved in the accumulation of PA during cold stress (By similarity). {ECO:0000250}.
Similarity: Belongs to the eukaryotic diacylglycerol kinase family. {ECO:0000305}.
Similarity: Contains 1 DAGKc domain. {ECO:0000255 PROSITE- ProRule:PRU00783}.
Subunit: Monomer. {ECO:0000250}.
KEGG pathways: Glycerolipid metabolism; Glycerophospholipid metabolism; Metabolic pathways; Phosphatidylinositol signaling system
GO function: ATP binding (IEA); diacylglycerol kinase activity (IEA); NAD+ kinase activity (IEA)
GO process: defense response (IEA); protein kinase C-activating G-protein coupled receptor signaling pathway (IEA)
Domains: ATP-NAD kinase-like domain; Diacylglycerol kinase, accessory domain; Diacylglycerol kinase, catalytic domain; Diacylglycerol kinase, plant